Receptor: Ager
Organism: Rattus norvegicus
Protein name: Advanced glycation end product-specific receptor

Ligands in cell-cell communication lists:
1. App (Amyloid-beta precursor protein): listed by ConnectomeDB2025; inferred from the human pair; PMID 8751438
2. Hmgb1 (High mobility group protein B1): listed by ConnectomeDB2025; PMID 7592757
3. Itgax: listed by ConnectomeDB2025; inferred from the human pair; PMID 14623906
4. Itgb2: listed by ConnectomeDB2025; inferred from the human pair; PMID 14623906
5. S100a1 (Protein S100-A1): listed by ConnectomeDB2025; inferred from the human pair; PMID 29444082
6. S100a4 (Protein S100-A4): listed by ConnectomeDB2025; inferred from the human pair; PMID 16948116
7. S100a7a: listed by ConnectomeDB2025; inferred from the human pair; PMID 22783409
8. S100a8 (Protein S100-A8): listed by ConnectomeDB2025; inferred from the human pair; PMID 28504650
9. S100a9 (Protein S100-A9): listed by ConnectomeDB2025; inferred from the human pair; PMID 28504650
10. S100b (Protein S100-B): listed by ConnectomeDB2025; inferred from the human pair; PMID 23729438, 25945582